Possible Homo sapiens genes, matched automatically to the figure's text: CDC42, SEMA6A, KRAS, HRAS, NRAS, PRKAR1A, PRKAR1B, PRKAR2A, PRKAR2B, PRKACA, PRKACB, PRKACG, MAPK1, MAPK3, MAPK11, MAPK12, MAPK13, MAPK14, MAPK8, MAPK9, MAPK10, CUBN, CDK8, EGLN2, RAB4B-EGLN2, FOLR3, FARP2

Caption: Regulation of Muc1/Flo11 protein. External signals such as nitrogen starvation activate Ras2, which in turn triggers both MAP kinase and Ras/PKA pathways through a cascade involving Cdc24/Cdc42 and Cyr1, respectively. Several factors from both pathways have been shown to control Phd1 expression including Ste12 and Tec1 of the MAP kinase pathway and Mga1, Sok2, and Flo8 from the Ras/PKA pathway and Phd1 itself. In addition, Cdk8 which is expressed in normally growing cells has been shown to cause Phd1 and Ste12 protein destabilization. Ultimately, several filamentous response genes (FRG) including Flo11 are regulated by Phd1, Flo8, Ste12, Tec1, Mga1, and Sok2 and direct the phenotype. Arrows indicate upregulation while lines with bars indicate inhibition,
Paper: Synthetic gene regulation for independent external induction of the Saccharomyces cerevisiae pseudohyphal growth phenotype. Georgios Pothoulakis, et al. Commun Biol. 2018;1:7. PMC6123699, F1
Pathway figure: Regulation of Muc1/Flo11 protein
